Organism: Homo sapiens

Ligands in cell-cell communication lists:
IL33 (Interleukin-33): listed by CellChatDB (via LIANA), CellPhoneDB (via LIANA), Cellinker (via LIANA), ICELLNET (via LIANA), LIANA consensus, OmniPath ligrecextra; PMID 24332029, 18450470, 20959797

Receptor: IL1RAP+IL1RL1